Rabggta, Rab geranylgeranyltransferase, alpha subunit (Rattus norvegicus)
============================================================

Lipid-related gene in the LIPID MAPS Proteome Database (LMP012667). Gene ID 58983. UniProt Q08602.

Alternate names: geranylgeranyl transferase type-2 subunit alpha; rab GGTase alpha; rab GG transferase alpha; Rab geranylgeranyltransferase alpha; Rab geranylgeranyl transferase, a subunit; rab geranylgeranyltransferase subunit alpha; rab geranyl-geranyltransferase subunit alpha; geranylgeranyl transferase type II subunit alpha;
Map Location: 15p13
EC Number: 2.5.1.60
Summary: subunit of Rab geranylgeranyl transferase, which catalyses the transfer of geranylgeranyl groups to Rab protein cysteine residues [RGD, Feb 2006]
Catalytic Activity: Geranylgeranyl diphosphate + protein-cysteine = S-geranylgeranyl-protein + diphosphate. {ECO:0000269 PubMed:18756270, ECO:0000269 PubMed:19894725, ECO:0000269 PubMed:21520375, ECO:0000269 PubMed:22963166}.
Enzyme Regulation: The enzymatic reaction requires the aid of a Rab escort protein (also called component A), such as CHM.
Function: Catalyzes the transfer of a geranylgeranyl moiety from geranylgeranyl diphosphate to both cysteines of Rab proteins with the C-terminal sequence -XXCC, -XCXC and -CCXX, such as RAB1A, RAB3A, RAB5A and RAB7A. {ECO:0000269 PubMed:18399557, ECO:0000269 PubMed:18756270, ECO:0000269 PubMed:19894725, ECO:0000269 PubMed:21520375, ECO:0000269 PubMed:22963166, ECO:0000269 PubMed:8505342}.
Similarity: Belongs to the protein prenyltransferase subunit alpha family
Similarity: Contains 5 LRR (leucine-rich) repeats
Similarity: Contains 6 PFTA repeats. {ECO:0000255 PROSITE- ProRule:PRU00488}.
Subunit: Heterotrimer composed of RABGGTA, RABGGTB and CHM; within this trimer, RABGGTA and RABGGTB form the catalytic component B, while CHM (component A) mediates peptide substrate binding. The Rab GGTase dimer (RGGT) interacts with CHM (component A) prior to Rab protein binding; the association is stabilized by geranylgeranyl pyrophosphate (GGpp). The CHM:RGGT:Rab complex is destabilized by GGpp. {ECO:0000269 PubMed:10745007, ECO:0000269 PubMed:11675392, ECO:0000269 PubMed:12620235, ECO:0000269 PubMed:18399557, ECO:0000269 PubMed:18756270, ECO:0000269 PubMed:19894725, ECO:0000269 PubMed:21520375, ECO:0000269 PubMed:22963166, ECO:0000269 PubMed:8505342}.
Tissue Specificity: Most abundant in the heart, brain, spleen and liver. Less in the lung, muscle, kidney and testis; in these tissues less abundant than the beta subunit.
GO function: Rab geranylgeranyltransferase activity (IDA); Rab GTPase binding (IDA); zinc ion binding (IEA)
GO process: protein geranylgeranylation (IDA)
GO component: Rab-protein geranylgeranyltransferase complex (IDA)
Domains: Leucine-rich repeat; Protein prenyltransferase, alpha subunit; Rab geranylgeranyltransferase, alpha subunit, insert-domain